Drug: Zilucoplan (USAN/INN)
KEGG drug D12357

Properties:
  Formula: C172H278N24O55
  Exact mass: 3559.9694
  Mol weight: 3562.17

Efficacy:
  Autoimmune disease treatment, Complement C5 inhibitor

Targets:
  C5

Pathways of the targets:
  Neuroactive ligand-receptor interaction (hsa04080)
  Complement and coagulation cascades (hsa04610)
  Neutrophil extracellular trap formation (hsa04613)

Metabolism:
  Enzyme: CYP4F2

Class:
  Metabolizing enzyme substrate
  DG02980  CYP4F2 substrate

Classification:
  Anatomical Therapeutic Chemical (ATC) classification > L ANTINEOPLASTIC AND IMMUNOMODULATING AGENTS > L04 IMMUNOSUPPRESSANTS > L04A IMMUNOSUPPRESSANTS > L04AJ Complement inhibitors > L04AJ06 Zilucoplan
  Drug groups > Metabolizing enzyme substrate > DG02980  CYP4F2 substrate > DG03224  Zilucoplan
  Target-based classification of drugs > Peptidases and inhibitors > Peptidase inhibitors > alpha2M family > C5
  Drug metabolizing enzymes and transporters [br08309.html] > Drug metabolizing enzymes

Comment:
  Treatment of paroxysmal nocturnal hemoglobinuria
  ATC code: L04AJ06
  Chemical structure group: DG03224
  Product (DG03224): D12356<JP/US>

Cross-references:
  CAS: 1841136-73-9
  PubChem: 497620770
